EIF4F-signaling pathway
Attacking a Nexus of the Oncogenic Circuitry by Reversing Aberrant eIF4F-Mediated Translation. Peter B. Bitterman, et al. Mol Cancer Ther. ;11(5):1051-1061. PMC3349966, Figure 1

The eIF4F-signaling pathway. The distal arms of the major potentially oncogenic pathways converge to the translational machinery mediated by the initiation complex eIF4F, which functions as a major regulatory hub downstream of the receptor signaling circuit. When activated, eIF4F reprograms the cellular translational apparatus to amplify oncogenic signals and to regulate neoplastic capabilities in cancer cells.
